Curated chemical-gene interactions, Comparative Toxicogenomics Database
Organism: Rattus norvegicus

Effects on cell and tissue processes:
- the compound inhibits the reaction [azoxystrobin results in increased positive regulation of membrane hyperpolarization], in Thymocytes, Cell Membrane (PMID 30629953)
- the compound inhibits the reaction [Acetylcholine results in increased positive regulation of vasoconstriction], in Umbilical Veins (PMID 27421582)
- [the compound co-treated with 1H-(1,2,4)oxadiazolo(4,3-a)quinoxalin-1-one] inhibits the reaction [Nitric Oxide inhibits the reaction [Phenylephrine results in increased regulation of membrane potential]], in Mesenteric Arteries, Muscle, Smooth, Vascular (PMID 11429390)
- the compound inhibits the reaction [linsidomine inhibits the reaction [Phenylephrine results in increased regulation of membrane potential]], in Mesenteric Arteries, Muscle, Smooth, Vascular (PMID 11429390)
- the compound inhibits the reaction [Nitric Oxide inhibits the reaction [Phenylephrine results in increased regulation of membrane potential]], in Mesenteric Arteries, Muscle, Smooth, Vascular (PMID 11429390)
- [Apamin co-treated with the compound] inhibits the reaction [3-(5-dimethylcarbamoylpent-1-enyl)-N-(2-hydroxy-1-methylethyl)benzamide inhibits the reaction [Methoxamine results in increased vasoconstriction]], in Mesenteric Arteries (PMID 17891160)
- [the compound co-treated with 1H-(1,2,4)oxadiazolo(4,3-a)quinoxalin-1-one] inhibits the reaction [linsidomine inhibits the reaction [Phenylephrine results in increased vasoconstriction]], in Mesenteric Arteries (PMID 11429390)
- [the compound co-treated with 1H-(1,2,4)oxadiazolo(4,3-a)quinoxalin-1-one] inhibits the reaction [Nitric Oxide inhibits the reaction [Phenylephrine results in increased vasoconstriction]], in Mesenteric Arteries (PMID 11429390)
- the compound inhibits the reaction [linsidomine inhibits the reaction [Phenylephrine results in increased vasoconstriction]], in Mesenteric Arteries (PMID 11429390)
- the compound inhibits the reaction [Nitric Oxide inhibits the reaction [Phenylephrine results in increased vasoconstriction]], in Mesenteric Arteries (PMID 11429390)
- the compound inhibits the reaction [nothofagin inhibits the reaction [Phenylephrine results in increased vasoconstriction]], in Kidney (PMID 32554038)
- NG-Nitroarginine Methyl Ester promotes the reaction [[Apamin co-treated with the compound] inhibits the reaction [3-(5-dimethylcarbamoylpent-1-enyl)-N-(2-hydroxy-1-methylethyl)benzamide inhibits the reaction [Methoxamine results in increased vasoconstriction]]], in Mesenteric Arteries (PMID 17891160)
- [the compound co-treated with Apamin] inhibits the reaction [4-(3-3,4-p-menthadien-(1,8)-yl)olivetol results in increased vasodilation], in Mesenteric Arteries (PMID 10570211)
- the compound inhibits the reaction [Resveratrol results in decreased vein smooth muscle contraction], in Portal Vein (PMID 23296904)

Compound: Charybdotoxin (MeSH D018999)
